Pathway figure: Nutritional conditions regulate transcriptional activity of SF-1 by controlling sumoylation and ubiquitination
Paper: Nutritional conditions regulate transcriptional activity of SF-1 by controlling sumoylation and ubiquitination. Jiwon Lee, et al. Sci Rep. 2016;6:19143. PMC4707483, F5

Caption: In fed conditions, SF-1 sumoylation is increased by activation of the insulin-PI3K signaling pathway and promotes SF-1-mediated transcriptional regulation. Conversely, sumoylation of SF-1 acts as a degradation signal under fasted conditions. Therefore, sumoylation promotes ubiquitin-dependent degradation of SF-1 and attenuates SF-1 transcriptional activity under fasted condition.
